RHEA:21248: RNA-directed RNA polymerase (part 3 of 13)

Enzyme classification: EC 2.7.7.48, RNA-directed RNA polymerase; EC 2.7.7.6, DNA-directed RNA polymerase
Equation: RNA(n) + a ribonucleoside 5'-triphosphate = RNA(n+1) + diphosphate
Participants:
- RNA(n): POLYMER:14527; formula H2O(C5H7O6PR)n, charge (0)(-1)n; polymer of CHEBI:140395
- a ribonucleoside 5'-triphosphate [nucleoside 5'-triphoshate(4−)]: CHEBI:61557; formula C5H8O13P3R, charge -4; SMILES *[C@@H]1O[C@H](COP(=O)([O-])OP(=O)([O-])OP(=O)([O-])[O-])[C@@H](O)[C@H]1O
- RNA(n+1): POLYMER:17342; formula H2O(C5H7O6PR)n+1, charge (0)(-1)n+1; polymer of CHEBI:140395
- diphosphate [diphosphate(3−)]: CHEBI:33019; formula HO7P2, charge -3; SMILES O=P([O-])([O-])OP(=O)([O-])O
Status: approved, chemically balanced.
Gene Ontology function: GO:0034062 5'-3' RNA polymerase activity
Cross-references: EcoCyc DNA-DIRECTED-RNA-POLYMERASE-RXN; MetaCyc DNA-DIRECTED-RNA-POLYMERASE-RXN; MetaCyc RNA-DIRECTED-RNA-POLYMERASE-RXN; KEGG R00444

- Burkholderia cenocepacia (strain HI2424): rpoB, DNA-directed RNA polymerase subunit beta (A0K3L7; by sequence model); rpoC, DNA-directed RNA polymerase subunit beta' (A0K3L8; by sequence model); rpoA, DNA-directed RNA polymerase subunit alpha (A0K3Q1; by sequence model); rpoZ, DNA-directed RNA polymerase subunit omega (A0K5H6; by sequence model)
- Burkholderia lata (strain ATCC 17760 / DSM 23089 / LMG 22485 / NCIMB 9086 / R18194 / 383): rpoZ, DNA-directed RNA polymerase subunit omega (Q39IL1; by sequence model); rpoA, DNA-directed RNA polymerase subunit alpha (Q39KE1; by sequence model); rpoC, DNA-directed RNA polymerase subunit beta' (Q39KH4; by sequence model); rpoB, DNA-directed RNA polymerase subunit beta (Q39KH5; by sequence model)
- Burkholderia mallei (strain ATCC 23344): rpoB, DNA-directed RNA polymerase subunit beta (P0C151; by sequence model); rpoC, DNA-directed RNA polymerase subunit beta' (Q62GJ7; by sequence model); rpoA, DNA-directed RNA polymerase subunit alpha (Q62GN1; by sequence model); rpoZ, DNA-directed RNA polymerase subunit omega (Q62I01; by sequence model)
- Burkholderia mallei (strain NCTC 10229): rpoB, DNA-directed RNA polymerase subunit beta (A2S7G6; by sequence model); rpoC, DNA-directed RNA polymerase subunit beta' (A2S7G7; by sequence model); rpoA, DNA-directed RNA polymerase subunit alpha (A2S7K2; by sequence model); rpoZ, DNA-directed RNA polymerase subunit omega (A2S9I5; by sequence model)
- Burkholderia mallei (strain NCTC 10247): rpoZ, DNA-directed RNA polymerase subunit omega (A3MML1; by sequence model); rpoB, DNA-directed RNA polymerase subunit beta (A3MRU5; by sequence model); rpoC, DNA-directed RNA polymerase subunit beta' (A3MRU6; by sequence model); rpoA, DNA-directed RNA polymerase subunit alpha (A3MRY0; by sequence model)
- Burkholderia mallei (strain SAVP1): rpoZ, DNA-directed RNA polymerase subunit omega (A1V1Q6; by sequence model); rpoA, DNA-directed RNA polymerase subunit alpha (A1V877; by sequence model); rpoC, DNA-directed RNA polymerase subunit beta' (A1V8B1; by sequence model); rpoB, DNA-directed RNA polymerase subunit beta (A1V8B2; by sequence model)
- Burkholderia multivorans (strain ATCC 17616 / 249): rpoB, DNA-directed RNA polymerase subunit beta (A9ADI5; by sequence model); rpoC, DNA-directed RNA polymerase subunit beta' (A9ADI6; by sequence model); rpoA, DNA-directed RNA polymerase subunit alpha (A9ADL9; by sequence model); rpoZ, DNA-directed RNA polymerase subunit omega (A9AEQ4; by sequence model)
- Burkholderia orbicola (strain AU 1054): rpoB, DNA-directed RNA polymerase subunit beta (Q1BRU0; by sequence model); rpoC, DNA-directed RNA polymerase subunit beta' (Q1BRU1; by sequence model); rpoA, DNA-directed RNA polymerase subunit alpha (Q1BRX4; by sequence model); rpoZ, DNA-directed RNA polymerase subunit omega (Q1BY72; by sequence model)
- Burkholderia orbicola (strain MC0-3): rpoB, DNA-directed RNA polymerase subunit beta (B1JU14; by sequence model); rpoC, DNA-directed RNA polymerase subunit beta' (B1JU15; by sequence model); rpoA, DNA-directed RNA polymerase subunit alpha (B1JU48; by sequence model); rpoZ, DNA-directed RNA polymerase subunit omega (B1JXM5; by sequence model)
- Burkholderia pseudomallei (strain 1106a): rpoZ, DNA-directed RNA polymerase subunit omega (A3NY34; by sequence model); rpoA, DNA-directed RNA polymerase subunit alpha (A3P087; by sequence model); rpoC, DNA-directed RNA polymerase subunit beta' (A3P0C4; by sequence model); rpoB, DNA-directed RNA polymerase subunit beta (A3P0C5; by sequence model)
- Burkholderia pseudomallei (strain 1710b): rpoB, DNA-directed RNA polymerase subunit beta (Q3JMQ3; by sequence model); rpoC, DNA-directed RNA polymerase subunit beta' (Q3JMQ4; by sequence model); rpoA, DNA-directed RNA polymerase subunit alpha (Q3JMT9; by sequence model); rpoZ, DNA-directed RNA polymerase subunit omega (Q3JPT0; by sequence model)
- Burkholderia pseudomallei (strain 668): rpoZ, DNA-directed RNA polymerase subunit omega (A3NC92; by sequence model); rpoA, DNA-directed RNA polymerase subunit alpha (A3NEF3; by sequence model); rpoC, DNA-directed RNA polymerase subunit beta' (A3NEI6; by sequence model); rpoB, DNA-directed RNA polymerase subunit beta (A3NEI7; by sequence model)
- Burkholderia pseudomallei (strain K96243): rpoB, DNA-directed RNA polymerase subunit beta (Q63Q03; by sequence model); rpoC, DNA-directed RNA polymerase subunit beta' (Q63Q04; by sequence model); rpoA, DNA-directed RNA polymerase subunit alpha (Q63Q37; by sequence model); rpoZ, DNA-directed RNA polymerase subunit omega (Q63RV8; by sequence model)
- Burkholderia thailandensis (strain ATCC 700388 / DSM 13276 / CCUG 48851 / CIP 106301 / E264): rpoB, DNA-directed RNA polymerase subunit beta (Q2SU19; by sequence model); rpoC, DNA-directed RNA polymerase subunit beta' (Q2SU20; by sequence model); rpoA, DNA-directed RNA polymerase subunit alpha (Q2SU53; by sequence model); rpoZ, DNA-directed RNA polymerase subunit omega (Q2SY71; by sequence model)
- Burkholderia vietnamiensis (strain G4 / LMG 22486) (Burkholderia cepacia (strain R1808)): rpoB, DNA-directed RNA polymerase subunit beta (A4JAN2; by sequence model); rpoC, DNA-directed RNA polymerase subunit beta' (A4JAN3; by sequence model); rpoA, DNA-directed RNA polymerase subunit alpha (A4JAR6; by sequence model); rpoZ, DNA-directed RNA polymerase subunit omega (A4JCC5; by sequence model)
- Bussuquara virus (BUSV): Genome polyprotein (Q32ZE0; by sequence model)
- Buxus microphylla (Littleleaf boxwood) (Japanese boxwood): rpoC2, DNA-directed RNA polymerase subunit beta'' (A6MM26; by sequence model); rpoC1, DNA-directed RNA polymerase subunit beta' (A6MM27; by sequence model); rpoB, DNA-directed RNA polymerase subunit beta (A6MM28; by sequence model); rpoA, DNA-directed RNA polymerase subunit alpha (A6MM68; by sequence model)
- Caenorhabditis briggsae: ama-1, DNA-directed RNA polymerase II subunit RPB1 (P35074)
- Caenorhabditis elegans: ama-1, DNA-directed RNA polymerase II subunit RPB1 (P16356); rpb-2, DNA-directed RNA polymerase II subunit RPB2 (Q10578); rpoa-2, DNA-directed RNA polymerase I subunit RPA2 homolog (Q27493; physiological direction left-to-right; by similarity)
- Caldanaerobacter subterraneus subsp. tengcongensis (strain DSM 15242 / JCM 11007 / NBRC 100824 / MB4) (Thermoanaerobacter tengcongensis): rpoB, DNA-directed RNA polymerase subunit beta (Q8R7U6; by sequence model); rpoC, DNA-directed RNA polymerase subunit beta' (Q8R7U7; by sequence model); rpoA, DNA-directed RNA polymerase subunit alpha (Q8R7Y2; by sequence model); rpoZ, DNA-directed RNA polymerase subunit omega (Q8R9S7; by sequence model)
- Caldicellulosiruptor bescii (strain ATCC BAA-1888 / DSM 6725 / KCTC 15123 / Z-1320) (Anaerocellum thermophilum): rpoA, DNA-directed RNA polymerase subunit alpha (B9MKF3; by sequence model); rpoB, DNA-directed RNA polymerase subunit beta (B9MQG5; by sequence model)
- Caldicellulosiruptor saccharolyticus (strain ATCC 43494 / DSM 8903 / Tp8T 6331): rpoB, DNA-directed RNA polymerase subunit beta (A4XI30; by sequence model); rpoC, DNA-directed RNA polymerase subunit beta' (A4XI31; by sequence model); rpoA, DNA-directed RNA polymerase subunit alpha (A4XLQ2; by sequence model)
- Caldivirga maquilingensis (strain ATCC 700844 / DSM 13496 / JCM 10307 / IC-167): rpo10, DNA-directed RNA polymerase subunit Rpo10 (A8M9S4; by sequence model)
- Calycanthus floridus var. glaucus (Eastern sweetshrub) (Calycanthus fertilis var. ferax): rpoA, DNA-directed RNA polymerase subunit alpha (Q7YJU6; by sequence model); rpoB, DNA-directed RNA polymerase subunit beta (Q7YJX8; by sequence model); rpoC1, DNA-directed RNA polymerase subunit beta' (Q7YJX9; by sequence model); rpoC2, DNA-directed RNA polymerase subunit beta'' (Q7YJY0; by sequence model)
- Camelpox virus (strain CMS): RPO132, DNA-directed RNA polymerase 132 kDa polypeptide (Q775Q3)
- Camelpox virus (strain M-96): RPO132, DNA-directed RNA polymerase 132 kDa polypeptide (Q8V2N1)
- Campylobacter concisus (strain 13826): rpoZ, DNA-directed RNA polymerase subunit omega (A7ZEY3; by sequence model); rpoA, DNA-directed RNA polymerase subunit alpha (A7ZFY7; by sequence model)
- Campylobacter curvus (strain 525.92): rpoZ, DNA-directed RNA polymerase subunit omega (A7GXE4; by sequence model); rpoA, DNA-directed RNA polymerase subunit alpha (A7H0Y9; by sequence model)
- Campylobacter fetus subsp. fetus (strain 82-40): rpoA, DNA-directed RNA polymerase subunit alpha (A0RM36; by sequence model); rpoC, DNA-directed RNA polymerase subunit beta' (A0RQI4; by sequence model); rpoB, DNA-directed RNA polymerase subunit beta (A0RQI5; by sequence model)
- Campylobacter hominis (strain ATCC BAA-381 / DSM 21671 / CCUG 45161 / LMG 19568 / NCTC 13146 / CH001A): rpoA, DNA-directed RNA polymerase subunit alpha (A7HZX1; by sequence model)
- Campylobacter jejuni (strain RM1221): rpoA, DNA-directed RNA polymerase subunit alpha (Q5HSJ6; by sequence model); rpoZ, DNA-directed RNA polymerase subunit omega (Q5HTJ0; by sequence model); rpoC, DNA-directed RNA polymerase subunit beta' (Q5HVY8; by sequence model); rpoB, DNA-directed RNA polymerase subunit beta (Q5HVY9; by sequence model)
- Campylobacter jejuni subsp. doylei (strain ATCC BAA-1458 / RM4099 / 269.97): rpoZ, DNA-directed RNA polymerase subunit omega (A7H2A7; by sequence model); rpoA, DNA-directed RNA polymerase subunit alpha (A7H5U5; by sequence model)
- Campylobacter jejuni subsp. jejuni serotype O:2 (strain ATCC 700819 / NCTC 11168): rpoB, DNA-directed RNA polymerase subunit beta (Q46124; by sequence model); rpoC, DNA-directed RNA polymerase subunit beta' (Q9PI30; by sequence model); rpoA, DNA-directed RNA polymerase subunit alpha (Q9PM80; by sequence model); rpoZ, DNA-directed RNA polymerase subunit omega (Q9PN25)
- Campylobacter jejuni subsp. jejuni serotype O:23/36 (strain 81-176): rpoB, DNA-directed RNA polymerase subunit beta (A1VYJ4; by sequence model); rpoC, DNA-directed RNA polymerase subunit beta' (A1VYJ5; by sequence model); rpoZ, DNA-directed RNA polymerase subunit omega (A1W0Q8; by sequence model); rpoA, DNA-directed RNA polymerase subunit alpha (A1W1J7; by sequence model)
- Campylobacter jejuni subsp. jejuni serotype O:6 (strain 81116 / NCTC 11828): rpoB, DNA-directed RNA polymerase subunit beta (A8FKR3; by sequence model); rpoC, DNA-directed RNA polymerase subunit beta' (A8FKR4; by sequence model); rpoZ, DNA-directed RNA polymerase subunit omega (A8FMX9; by sequence model); rpoA, DNA-directed RNA polymerase subunit alpha (A8FNQ7; by sequence model)
- Campylobacter lari (strain RM2100 / D67 / ATCC BAA-1060): rpoB, DNA-directed RNA polymerase subunit beta (B9KFG7; by sequence model); rpoC, DNA-directed RNA polymerase subunit beta' (B9KFG8; by sequence model); rpoZ, DNA-directed RNA polymerase subunit omega (B9KFW0; by sequence model)
- Candida glabrata (strain ATCC 2001 / BCRC 20586 / JCM 3761 / NBRC 0622 / NRRL Y-65 / CBS 138) (Yeast) (Nakaseomyces glabratus): RPB2, DNA-directed RNA polymerase II subunit RPB2 (Q6FLD5)
- Canine calicivirus (strain 48) (CaCV): ORF1, Genome polyprotein (Q8V736; by sequence model)
- Canine distemper virus (strain Onderstepoort) (CDV) (Canine morbillivirus): L, RNA-directed RNA polymerase L (P24658; by sequence model)
- Capsella bursa-pastoris (Shepherd's purse) (Thlaspi bursa-pastoris): rpoC2, DNA-directed RNA polymerase subunit beta'' (A4QKI2; by sequence model); rpoC1, DNA-directed RNA polymerase subunit beta' (A4QKI3; by sequence model); rpoB, DNA-directed RNA polymerase subunit beta (A4QKI4; by sequence model); rpoA, DNA-directed RNA polymerase subunit alpha (A4QKM4; by sequence model)
- Carboxydothermus hydrogenoformans (strain ATCC BAA-161 / DSM 6008 / Z-2901): rpoB, DNA-directed RNA polymerase subunit beta (Q3A9Q7; by sequence model); rpoC, DNA-directed RNA polymerase subunit beta' (Q3A9Q8; by sequence model); rpoA, DNA-directed RNA polymerase subunit alpha (Q3A9U4; by sequence model); rpoZ, DNA-directed RNA polymerase subunit omega (Q3AC15; by sequence model)
- Carica papaya (Papaya): rpoC2, DNA-directed RNA polymerase subunit beta'' (B1A925; by sequence model); rpoC1, DNA-directed RNA polymerase subunit beta' (B1A926; by sequence model)
- Carnation mottle virus (CarMV): ORF1, RNA-directed RNA polymerase (P04518; by sequence model)
- Carnation mottle virus (isolate China/Shanghai) (CarMV): ORF1, Probable RNA-directed RNA polymerase (Q9J5U7; by sequence model)
- Carnation ringspot virus (isolate Lommel) (CRSV): ORF1, RNA-directed RNA polymerase (Q66096; by sequence model)
- Carsonella ruddii (strain PV): rpoB, DNA-directed RNA polymerase subunit beta (Q05FH8); rpoC, DNA-directed RNA polymerase subunit beta' (Q05FH9; by sequence model); rpoA, DNA-directed RNA polymerase subunit alpha (Q05FK5)
- Caulobacter sp. (strain K31): rpoB, DNA-directed RNA polymerase subunit beta (B0SUP7; by sequence model); rpoC, DNA-directed RNA polymerase subunit beta' (B0SUP8; by sequence model); rpoA, DNA-directed RNA polymerase subunit alpha (B0T2E6; by sequence model); rpoZ, DNA-directed RNA polymerase subunit omega (B0T3H0; by sequence model)
- Caulobacter vibrioides (strain ATCC 19089 / CIP 103742 / CB 15) (Caulobacter crescentus): rpoZ, DNA-directed RNA polymerase subunit omega (P58066); rpoA, DNA-directed RNA polymerase subunit alpha (Q9A8S9; by sequence model); rpoC, DNA-directed RNA polymerase subunit beta' (Q9AAU1; by sequence model); rpoB, DNA-directed RNA polymerase subunit beta (Q9AAU2; by sequence model)
- Caulobacter vibrioides (strain NA1000 / CB15N) (Caulobacter crescentus): rpoB, DNA-directed RNA polymerase subunit beta (B8GZW7; by sequence model); rpoA, DNA-directed RNA polymerase subunit alpha (B8H4F8; by sequence model); rpoZ, DNA-directed RNA polymerase subunit omega (B8H618; by sequence model)
- Cellvibrio japonicus (strain Ueda107) (Pseudomonas fluorescens subsp. cellulosa): rpoB, DNA-directed RNA polymerase subunit beta (B3PK30; by sequence model); rpoC, DNA-directed RNA polymerase subunit beta' (B3PK31; by sequence model); rpoA, DNA-directed RNA polymerase subunit alpha (B3PK62; by sequence model)
- Ceratophyllum demersum (Rigid hornwort) (Coontail): rpoC2, DNA-directed RNA polymerase subunit beta'' (A8SE78; by sequence model); rpoC1, DNA-directed RNA polymerase subunit beta' (A8SE82; by sequence model); rpoB, DNA-directed RNA polymerase subunit beta (A8SE86; by sequence model); rpoA, DNA-directed RNA polymerase subunit alpha (A8SED5; by sequence model)
- Cereibacter sphaeroides (strain ATCC 17023 / DSM 158 / JCM 6121 / CCUG 31486 / LMG 2827 / NBRC 12203 / NCIMB 8253 / ATH 2.4.1.) (Rhodobacter sphaeroides): rpoA, DNA-directed RNA polymerase subunit alpha (Q3J5P8; by sequence model); rpoC, DNA-directed RNA polymerase subunit beta' (Q3J5S9; by sequence model); rpoB, DNA-directed RNA polymerase subunit beta (Q3J5T0; by sequence model); rpoZ, DNA-directed RNA polymerase subunit omega (Q3J5W7; by sequence model)
- Cereibacter sphaeroides (strain ATCC 17025 / ATH 2.4.3) (Rhodobacter sphaeroides): rpoA, DNA-directed RNA polymerase subunit alpha (A4WVI4; by sequence model); rpoC, DNA-directed RNA polymerase subunit beta' (A4WVL5; by sequence model); rpoB, DNA-directed RNA polymerase subunit beta (A4WVL6; by sequence model); rpoZ, DNA-directed RNA polymerase subunit omega (A4WVQ1; by sequence model)
- Cereibacter sphaeroides (strain ATCC 17029 / ATH 2.4.9) (Rhodobacter sphaeroides): rpoZ, DNA-directed RNA polymerase subunit omega (A3PGF2; by sequence model); rpoB1, DNA-directed RNA polymerase subunit beta (A3PGI9; by sequence model); rpoC1, DNA-directed RNA polymerase subunit beta' (A3PGJ0; by sequence model); rpoA, DNA-directed RNA polymerase subunit alpha (A3PGN5; by sequence model)
- Cereibacter sphaeroides (strain KD131 / KCTC 12085) (Rhodobacter sphaeroides): rpoB, DNA-directed RNA polymerase subunit beta (B9KL83; by sequence model); rpoA, DNA-directed RNA polymerase subunit alpha (B9KLB5; by sequence model); rpoZ, DNA-directed RNA polymerase subunit omega (B9KSA1; by sequence model)
- Chaetosphaeridium globosum (Charophycean green alga) (Herposteiron globosum): rpoA, DNA-directed RNA polymerase subunit alpha (Q8M9V7; by sequence model); rpoC2, DNA-directed RNA polymerase subunit beta'' (Q8MA10; by sequence model); rpoC1, DNA-directed RNA polymerase subunit beta' (Q8MA11; by sequence model); rpoB, DNA-directed RNA polymerase subunit beta (Q8MA12; by sequence model)
- Chandipura virus (strain I653514) (CHPV): L, RNA-directed RNA polymerase L (P13179; by sequence model)
- Chapare mammarenavirus (isolate Human/Bolivia/810419/2003): L, RNA-directed RNA polymerase L (B2C4J3; by sequence model)
- Chara vulgaris (Common stonewort): rpoA, DNA-directed RNA polymerase subunit alpha (Q1ACG7; by sequence model); rpoC2, DNA-directed RNA polymerase subunit beta'' (Q1ACN4; by sequence model); rpoC1, DNA-directed RNA polymerase subunit beta' (Q1ACN5; by sequence model); rpoB, DNA-directed RNA polymerase subunit beta (Q1ACN6; by sequence model)
- Chelativorans sp. (strain BNC1): rpoB, DNA-directed RNA polymerase subunit beta (Q11HB3; by sequence model); rpoC, DNA-directed RNA polymerase subunit beta' (Q11HB4; by sequence model); rpoA, DNA-directed RNA polymerase subunit alpha (Q11HS6; by sequence model); rpoZ, DNA-directed RNA polymerase subunit omega (Q11JT3; by sequence model)
- Cherry rasp leaf virus (isolate Potato/United States) (CRLV): RNA1 polyprotein (Q6EWG9; by sequence model)
- Chikungunya virus (strain 37997) (CHIKV): Polyprotein P1234 (Q5XXP4; by sequence model)
- Chikungunya virus (strain S27-African prototype) (CHIKV): Polyprotein P1234 (Q8JUX6; by sequence model)
- Chlamydia abortus (strain DSM 27085 / S26/3) (Chlamydophila abortus): rpoB, DNA-directed RNA polymerase subunit beta (Q5L5I3; by sequence model); rpoC, DNA-directed RNA polymerase subunit beta' (Q5L5I4; by sequence model); rpoA, DNA-directed RNA polymerase subunit alpha (Q5L6Z9; by sequence model)
- Chlamydia caviae (strain ATCC VR-813 / DSM 19441 / 03DC25 / GPIC) (Chlamydophila caviae): rpoB, DNA-directed RNA polymerase subunit beta (Q822J1; by sequence model); rpoC, DNA-directed RNA polymerase subunit beta' (Q822J2; by sequence model); rpoA, DNA-directed RNA polymerase subunit alpha (Q824N1; by sequence model)
- Chlamydia felis (strain Fe/C-56) (Chlamydophila felis): rpoA, DNA-directed RNA polymerase subunit alpha (Q252X4; by sequence model); rpoC, DNA-directed RNA polymerase subunit beta' (Q255E5; by sequence model); rpoB, DNA-directed RNA polymerase subunit beta (Q255E6; by sequence model)
- Chlamydia muridarum (strain MoPn / Nigg): rpoB, DNA-directed RNA polymerase subunit beta (P56869; by sequence model); rpoA, DNA-directed RNA polymerase subunit alpha (Q9PJN4; by sequence model); rpoC, DNA-directed RNA polymerase subunit beta' (Q9PK79; by sequence model)
- Chlamydia pneumoniae (Chlamydophila pneumoniae): rpoA, DNA-directed RNA polymerase subunit alpha (Q9Z7S8; by sequence model); rpoC, DNA-directed RNA polymerase subunit beta' (Q9Z999; by sequence model); rpoB, DNA-directed RNA polymerase subunit beta (Q9Z9A0; by sequence model)
- Chlamydia trachomatis serovar A (strain ATCC VR-571B / DSM 19440 / HAR-13): rpoA, DNA-directed RNA polymerase subunit alpha (Q3KLJ0; by sequence model); rpoB, DNA-directed RNA polymerase subunit beta (Q3KM47; by sequence model); rpoC, DNA-directed RNA polymerase subunit beta' (Q3KM48; by sequence model)
- Chlamydia trachomatis serovar D (strain ATCC VR-885 / DSM 19411 / UW-3/Cx): rpoC, DNA-directed RNA polymerase subunit beta' (O84316; by sequence model); rpoA, DNA-directed RNA polymerase subunit alpha (P0CE08; by sequence model); rpoB, DNA-directed RNA polymerase subunit beta (P0CE09; by sequence model)
- Chlamydia trachomatis serovar L2 (strain ATCC VR-902B / DSM 19102 / 434/Bu): rpoC, DNA-directed RNA polymerase subunit beta' (B0B7N0; by sequence model); rpoB, DNA-directed RNA polymerase subunit beta (B0B7N1; by sequence model); rpoA, DNA-directed RNA polymerase subunit alpha (B0B881; by sequence model)
- Chlamydia trachomatis serovar L2b (strain UCH-1/proctitis): rpoC, DNA-directed RNA polymerase subunit beta' (B0BBU5; by sequence model); rpoB, DNA-directed RNA polymerase subunit beta (B0BBU6; by sequence model); rpoA, DNA-directed RNA polymerase subunit alpha (B0BCE6; by sequence model)
- Chlamydomonas reinhardtii (Chlamydomonas smithii): rpoC2, DNA-directed RNA polymerase subunit beta'' (Q7PCJ6; by sequence model); rpoB1, DNA-directed RNA polymerase subunit beta N-terminal section (Q8HTL6); rpoB2, DNA-directed RNA polymerase subunit beta C-terminal section (Q8HTL7); rpoC1A, DNA-directed RNA polymerase subunit beta' N-terminal section (Q8HUG9; by similarity); rpoC1B, DNA-directed RNA polymerase subunit beta' C-terminal section (Q8HUH0; by similarity); rpoA, DNA-directed RNA polymerase subunit alpha (Q8HUH2)
- Chloranthus spicatus (Chulantree) (Nigrina spicata): rpoC2, DNA-directed RNA polymerase subunit beta'' (A6MMB2; by sequence model); rpoC1, DNA-directed RNA polymerase subunit beta' (A6MMB3; by sequence model); rpoB, DNA-directed RNA polymerase subunit beta (A6MMB4; by sequence model); rpoA, DNA-directed RNA polymerase subunit alpha (A6MMF4; by sequence model)
- Chlorella vulgaris (Green alga): rpoC2, DNA-directed RNA polymerase subunit beta'' (P12465; by sequence model); rpoA, DNA-directed RNA polymerase subunit alpha (P56298); rpoB, DNA-directed RNA polymerase subunit beta (P56299; by sequence model); rpoC1, DNA-directed RNA polymerase subunit beta' (P56300; by similarity)
- Chlorobaculum parvum (strain DSM 263 / NCIMB 8327) (Chlorobium vibrioforme subsp. thiosulfatophilum): rpoC, DNA-directed RNA polymerase subunit beta' (B3QQS1; by sequence model); rpoA, DNA-directed RNA polymerase subunit alpha (B3QR98; by sequence model)
- Chlorobaculum tepidum (strain ATCC 49652 / DSM 12025 / NBRC 103806 / TLS) (Chlorobium tepidum): rpoA, DNA-directed RNA polymerase subunit alpha (Q8KAJ8; by sequence model); rpoC, DNA-directed RNA polymerase subunit beta' (Q8KG14; by sequence model); rpoB, DNA-directed RNA polymerase subunit beta (Q8KG15; by sequence model)
- Chlorobium chlorochromatii (strain CaD3): rpoA, DNA-directed RNA polymerase subunit alpha (Q3APK0; by sequence model); rpoC, DNA-directed RNA polymerase subunit beta' (Q3ATP4; by sequence model); rpoB, DNA-directed RNA polymerase subunit beta (Q3ATP5; by sequence model)
- Chlorobium limicola (strain DSM 245 / NBRC 103803 / 6330): rpoC, DNA-directed RNA polymerase subunit beta' (B3EER3; by sequence model); rpoA, DNA-directed RNA polymerase subunit alpha (B3EGW3; by sequence model)
- Chlorobium luteolum (strain DSM 273 / BCRC 81028 / 2530) (Pelodictyon luteolum): rpoB, DNA-directed RNA polymerase subunit beta (Q3B1H7; by sequence model); rpoC, DNA-directed RNA polymerase subunit beta' (Q3B1H8; by sequence model); rpoA, DNA-directed RNA polymerase subunit alpha (Q3B6D6; by sequence model)
- Chlorobium phaeobacteroides (strain BS1): rpoC, DNA-directed RNA polymerase subunit beta' (B3EL62; by sequence model); rpoA, DNA-directed RNA polymerase subunit alpha (B3EP34; by sequence model)
- Chlorobium phaeobacteroides (strain DSM 266 / SMG 266 / 2430): rpoB, DNA-directed RNA polymerase subunit beta (A1BD23; by sequence model); rpoC, DNA-directed RNA polymerase subunit beta' (A1BD24; by sequence model); rpoA, DNA-directed RNA polymerase subunit alpha (A1BJ07; by sequence model)
- Chlorobium phaeovibrioides (strain DSM 265 / 1930) (Prosthecochloris vibrioformis (strain DSM 265)): rpoA, DNA-directed RNA polymerase subunit alpha (A4SCT6; by sequence model); rpoC, DNA-directed RNA polymerase subunit beta' (A4SGK5; by sequence model)
- Chloroflexus aggregans (strain MD-66 / DSM 9485): rpoC, DNA-directed RNA polymerase subunit beta' (B8G4U8; by sequence model); rpoB, DNA-directed RNA polymerase subunit beta (B8G4U9; by sequence model)
- Chloroflexus aurantiacus (strain ATCC 29364 / DSM 637 / Y-400-fl): rpoC, DNA-directed RNA polymerase subunit beta' (B9LL90; by sequence model); rpoB, DNA-directed RNA polymerase subunit beta (B9LL91; by sequence model)
- Chloroflexus aurantiacus (strain ATCC 29366 / DSM 635 / J-10-fl): rpoC, DNA-directed RNA polymerase subunit beta' (A9WH11; by sequence model); rpoB, DNA-directed RNA polymerase subunit beta (A9WH12; by sequence model)
- Chloroherpeton thalassium (strain ATCC 35110 / GB-78): rpoA, DNA-directed RNA polymerase subunit alpha (B3QYF0; by sequence model); rpoC, DNA-directed RNA polymerase subunit beta' (B3QYL5; by sequence model)
- Chlorokybus atmophyticus (Soil alga): rpoA, DNA-directed RNA polymerase subunit alpha (A2CI44; by sequence model); rpoB, DNA-directed RNA polymerase subunit beta (Q19V98; by sequence model); rpoC1, DNA-directed RNA polymerase subunit beta' (Q19V99; by sequence model); rpoC2, DNA-directed RNA polymerase subunit beta'' (Q19VA0; by sequence model)
- Christiangramia forsetii (strain DSM 17595 / CGMCC 1.15422 / KT0803) (Gramella forsetii): rpoC, DNA-directed RNA polymerase subunit beta' (A0M3Y8; by sequence model); rpoB, DNA-directed RNA polymerase subunit beta (A0M3Y9; by sequence model); rpoA, DNA-directed RNA polymerase subunit alpha (A0M573; by sequence model)
- Chromobacterium violaceum (strain ATCC 12472 / DSM 30191 / JCM 1249 / CCUG 213 / NBRC 12614 / NCIMB 9131 / NCTC 9757 / MK): rpoB, DNA-directed RNA polymerase subunit beta (Q7NQE6; by sequence model); rpoC, DNA-directed RNA polymerase subunit beta' (Q7NQE7; by sequence model); rpoA, DNA-directed RNA polymerase subunit alpha (Q7NQH7; by sequence model); rpoZ, DNA-directed RNA polymerase subunit omega (Q7NRL2; by sequence model)
- Chromohalobacter israelensis (strain ATCC BAA-138 / DSM 3043 / CIP 106854 / NCIMB 13768 / 1H11) (Chromohalobacter salexigens): rpoZ, DNA-directed RNA polymerase subunit omega (Q1QSI0; by sequence model); rpoA, DNA-directed RNA polymerase subunit alpha (Q1R0F0; by sequence model); rpoC, DNA-directed RNA polymerase subunit beta' (Q1R0I1; by sequence model); rpoB, DNA-directed RNA polymerase subunit beta (Q1R0I2; by sequence model)
- Chrysanthemum virus B (CVB): RNA replication protein (P37987; by sequence model)
- Citrifermentans bemidjiense (strain ATCC BAA-1014 / DSM 16622 / JCM 12645 / Bem) (Geobacter bemidjiensis): rpoZ, DNA-directed RNA polymerase subunit omega (B5E9N7; by sequence model); rpoB, DNA-directed RNA polymerase subunit beta (B5EFP3; by sequence model); rpoC, DNA-directed RNA polymerase subunit beta' (B5EFP4; by sequence model)
- Citrobacter koseri (strain ATCC BAA-895 / CDC 4225-83 / SGSC4696): rpoC, DNA-directed RNA polymerase subunit beta' (A8AKT8; by sequence model); rpoB, DNA-directed RNA polymerase subunit beta (A8AKT9; by sequence model); rpoA, DNA-directed RNA polymerase subunit alpha (A8AQJ0; by sequence model); rpoZ, DNA-directed RNA polymerase subunit omega (A8ARN6; by sequence model)
- Citrus leaf blotch virus (isolate Nagami kumquat/France/SRA-153/1984) (CLBV): ORF1, RNA replication polyprotein (Q91QZ3; by sequence model)
- Citrus leprosis virus C (isolate Citrus sinesis/Brazil/Cordeiropolis/2003) (CiLV-C): RNA replication protein (Q1KZ59; by sequence model)
- Citrus psorosis virus (isolate Spain/P-121) (CPsV) (Citrus ringspot virus): L, RNA-directed RNA polymerase L (Q6DN67; by sequence model)
- Citrus sinensis (Sweet orange) (Citrus aurantium var. sinensis): rpoA, DNA-directed RNA polymerase subunit alpha (Q09ME5; by sequence model); rpoB, DNA-directed RNA polymerase subunit beta (Q09MI6; by sequence model); rpoC1, DNA-directed RNA polymerase subunit beta' (Q09MI7; by sequence model); rpoC2, DNA-directed RNA polymerase subunit beta'' (Q09MI8; by sequence model)
- Classical swine fever virus (strain Alfort/Tuebingen) (CSFV) (Hog cholera virus): Genome polyprotein (P19712; by sequence model)
- Classical swine fever virus (strain Brescia) (CSFV) (Hog cholera virus): Genome polyprotein (P21530; by sequence model)
- Clavibacter michiganensis subsp. michiganensis (strain NCPPB 382): rpoZ, DNA-directed RNA polymerase subunit omega (A5CRX2; by sequence model); rpoA, DNA-directed RNA polymerase subunit alpha (A5CU80; by sequence model); rpoC, DNA-directed RNA polymerase subunit beta' (A5CUC6; by sequence model); rpoB, DNA-directed RNA polymerase subunit beta (A5CUC7; by sequence model)
- Clavibacter sepedonicus (Clavibacter michiganensis subsp. sepedonicus): rpoB, DNA-directed RNA polymerase subunit beta (B0RB25; by sequence model); rpoC, DNA-directed RNA polymerase subunit beta' (B0RB26; by sequence model); rpoA, DNA-directed RNA polymerase subunit alpha (B0RB72; by sequence model); rpoZ, DNA-directed RNA polymerase subunit omega (B0REV6; by sequence model)
- Claviceps purpurea (Ergot fungus) (Sphacelia segetum): Probable DNA-directed RNA polymerase (P22372; by sequence model)
- Clostridioides difficile (strain 630) (Peptoclostridium difficile): rpoZ, DNA-directed RNA polymerase subunit omega (Q182S6; by sequence model); rpoB, DNA-directed RNA polymerase subunit beta (Q18CF1; by sequence model); rpoC, DNA-directed RNA polymerase subunit beta' (Q18CF3; by sequence model); rpoA, DNA-directed RNA polymerase subunit alpha (Q18CI5; by sequence model)
- Clostridium acetobutylicum (strain ATCC 824 / DSM 792 / JCM 1419 / IAM 19013 / LMG 5710 / NBRC 13948 / NRRL B-527 / VKM B-1787 / 2291 / W): rpoB, DNA-directed RNA polymerase subunit beta (Q97EG9; by sequence model); rpoC, DNA-directed RNA polymerase subunit beta' (Q97EH0; by sequence model); rpoA, DNA-directed RNA polymerase subunit alpha (Q97EK6; by sequence model); rpoZ, DNA-directed RNA polymerase subunit omega (Q97IC9; by sequence model)
- Clostridium beijerinckii (strain ATCC 51743 / NCIMB 8052) (Clostridium acetobutylicum): rpoB, DNA-directed RNA polymerase subunit beta (A6LPQ4; by sequence model); rpoC, DNA-directed RNA polymerase subunit beta' (A6LPQ5; by sequence model); rpoA, DNA-directed RNA polymerase subunit alpha (A6LPU0; by sequence model); rpoZ, DNA-directed RNA polymerase subunit omega (A6LSJ4; by sequence model)
- Clostridium botulinum (strain 657 / Type Ba4): rpoA, DNA-directed RNA polymerase subunit alpha (C3KVM2; by sequence model); rpoB, DNA-directed RNA polymerase subunit beta (C3KVQ9; by sequence model); rpoZ, DNA-directed RNA polymerase subunit omega (C3L0L4; by sequence model)
- Clostridium botulinum (strain ATCC 19397 / Type A): rpoZ, DNA-directed RNA polymerase subunit omega (A7FW79; by sequence model); rpoA, DNA-directed RNA polymerase subunit alpha (A7FZ44; by sequence model); rpoC, DNA-directed RNA polymerase subunit beta' (A7FZ76; by sequence model); rpoB, DNA-directed RNA polymerase subunit beta (A7FZ77; by sequence model)
- Clostridium botulinum (strain Alaska E43 / Type E3): rpoB, DNA-directed RNA polymerase subunit beta (B2UYA3; by sequence model); rpoC, DNA-directed RNA polymerase subunit beta' (B2UYA4; by sequence model); rpoA, DNA-directed RNA polymerase subunit alpha (B2UYD9; by sequence model); rpoZ, DNA-directed RNA polymerase subunit omega (B2V4A8; by sequence model)
- Clostridium botulinum (strain Eklund 17B / Type B): rpoZ, DNA-directed RNA polymerase subunit omega (B2THR8; by sequence model); rpoB, DNA-directed RNA polymerase subunit beta (B2TIG8; by sequence model); rpoC, DNA-directed RNA polymerase subunit beta' (B2TIG9; by sequence model); rpoA, DNA-directed RNA polymerase subunit alpha (B2TIK4; by sequence model)
- Clostridium botulinum (strain Hall / ATCC 3502 / NCTC 13319 / Type A): rpoZ, DNA-directed RNA polymerase subunit omega (A5I4U1; by sequence model); rpoA, DNA-directed RNA polymerase subunit alpha (A5I7H7; by sequence model); rpoC, DNA-directed RNA polymerase subunit beta' (A5I7L3; by sequence model); rpoB, DNA-directed RNA polymerase subunit beta (A5I7L4; by sequence model)
- Clostridium botulinum (strain Kyoto / Type A2): rpoA, DNA-directed RNA polymerase subunit alpha (C1FMS2; by sequence model); rpoB, DNA-directed RNA polymerase subunit beta (C1FMV9; by sequence model); rpoZ, DNA-directed RNA polymerase subunit omega (C1FST3; by sequence model)
- Clostridium botulinum (strain Langeland / NCTC 10281 / Type F): rpoZ, DNA-directed RNA polymerase subunit omega (A7GG99; by sequence model); rpoA, DNA-directed RNA polymerase subunit alpha (A7GJ45; by sequence model); rpoC, DNA-directed RNA polymerase subunit beta' (A7GJ81; by sequence model); rpoB, DNA-directed RNA polymerase subunit beta (A7GJ82; by sequence model)
- Clostridium botulinum (strain Loch Maree / Type A3): rpoA, DNA-directed RNA polymerase subunit alpha (B1KSJ6; by sequence model); rpoC, DNA-directed RNA polymerase subunit beta' (B1KSN2; by sequence model); rpoB, DNA-directed RNA polymerase subunit beta (B1KSN3; by sequence model); rpoZ, DNA-directed RNA polymerase subunit omega (B1KX63; by sequence model)
- Clostridium botulinum (strain Okra / Type B1): rpoA, DNA-directed RNA polymerase subunit alpha (B1IGC5; by sequence model); rpoC, DNA-directed RNA polymerase subunit beta' (B1IGG1; by sequence model); rpoB, DNA-directed RNA polymerase subunit beta (B1IGG2; by sequence model); rpoZ, DNA-directed RNA polymerase subunit omega (B1IIM4; by sequence model)
- Clostridium kluyveri (strain ATCC 8527 / DSM 555 / NBRC 12016 / NCIMB 10680 / K1): rpoB, DNA-directed RNA polymerase subunit beta (A5N4N9; by sequence model); rpoC, DNA-directed RNA polymerase subunit beta' (A5N4P0; by sequence model); rpoA, DNA-directed RNA polymerase subunit alpha (A5N4S5; by sequence model); rpoZ, DNA-directed RNA polymerase subunit omega (A5N7X7; by sequence model)
- Clostridium kluyveri (strain NBRC 12016): rpoB, DNA-directed RNA polymerase subunit beta (B9DYA1; by sequence model); rpoA, DNA-directed RNA polymerase subunit alpha (B9DYD7; by sequence model); rpoZ, DNA-directed RNA polymerase subunit omega (B9E1D8; by sequence model)
- Clostridium novyi (strain NT): rpoB, DNA-directed RNA polymerase subunit beta (A0PXT8; by sequence model); rpoC, DNA-directed RNA polymerase subunit beta' (A0PXT9; by sequence model); rpoA, DNA-directed RNA polymerase subunit alpha (A0PXX5; by sequence model); rpoZ, DNA-directed RNA polymerase subunit omega (A0Q119; by sequence model)
- Clostridium perfringens (strain 13 / Type A): rpoA, DNA-directed RNA polymerase subunit alpha (P0C2E6; by sequence model); rpoB, DNA-directed RNA polymerase subunit beta (P0C2E7; by sequence model); rpoC, DNA-directed RNA polymerase subunit beta' (P0C2E8; by sequence model); rpoZ, DNA-directed RNA polymerase subunit omega (Q8XJK9; by sequence model)
- Clostridium perfringens (strain ATCC 13124 / DSM 756 / JCM 1290 / NCIMB 6125 / NCTC 8237 / Type A): rpoB, DNA-directed RNA polymerase subunit beta (Q0TMN8; by sequence model); rpoC, DNA-directed RNA polymerase subunit beta' (Q0TMN9; by sequence model); rpoA, DNA-directed RNA polymerase subunit alpha (Q0TMS5; by sequence model); rpoZ, DNA-directed RNA polymerase subunit omega (Q0TPK7; by sequence model)
- Clostridium perfringens (strain SM101 / Type A): rpoB, DNA-directed RNA polymerase subunit beta (Q0SQD6; by sequence model); rpoC, DNA-directed RNA polymerase subunit beta' (Q0SQD7; by sequence model); rpoA, DNA-directed RNA polymerase subunit alpha (Q0SQH3; by sequence model); rpoZ, DNA-directed RNA polymerase subunit omega (Q0SS74; by sequence model)
- Clostridium tetani (strain Massachusetts / E88): rpoZ, DNA-directed RNA polymerase subunit omega (P60332); rpoB, DNA-directed RNA polymerase subunit beta (Q890N4; by sequence model); rpoC, DNA-directed RNA polymerase subunit beta' (Q890N5; by sequence model); rpoA, DNA-directed RNA polymerase subunit alpha (Q890R0; by sequence model)
- Clover yellow vein virus: Genome polyprotein (P20177; by sequence model)
- Cocksfoot mottle virus (isolate Dactylis glomerata/Norway/CfMV-NO/1995) (CfMV): ORF2A-2B, Replicase polyprotein P2AB (Q0PW25; by sequence model)
- Coffea arabica (Arabian coffee): rpoC2, DNA-directed RNA polymerase subunit beta'' (A0A325; by sequence model); rpoC1, DNA-directed RNA polymerase subunit beta' (A0A326; by sequence model); rpoB, DNA-directed RNA polymerase subunit beta (A0A327; by sequence model); rpoA, DNA-directed RNA polymerase subunit alpha (A0A367; by sequence model)
- Colorado tick fever virus (strain USA/Florio N-7180) (CTFV): RNA-directed RNA polymerase VP1 (Q9DSQ0; by sequence model)
- Colwellia psychrerythraea (strain 34H / ATCC BAA-681) (Vibrio psychroerythus): rpoZ, DNA-directed RNA polymerase subunit omega (Q47UB2; by sequence model); rpoB, DNA-directed RNA polymerase subunit beta (Q47UV9; by sequence model); rpoC, DNA-directed RNA polymerase subunit beta' (Q47UW0; by sequence model); rpoA, DNA-directed RNA polymerase subunit alpha (Q488Y8; by sequence model)
- Corynebacterium aurimucosum (strain ATCC 700975 / DSM 44827 / CIP 107346 / CN-1) (Corynebacterium nigricans): rpoC, DNA-directed RNA polymerase subunit beta' (C3PKN2; by sequence model)
